# LPA synthesis
Class: enzyme

Members:
1. autotaxin: ENPP2 (ectonucleotide pyrophosphatase/phosphodiesterase 2)